Targets of STE12
Saccharomyces cerevisiae S288C, Saccharomyces Genome Database

Regulator gene: YHR084W, homeodomain family transcription factor STE12

Activated targets (12):
- YAR009C, truncated gag-pol fusion protein
- FUS1 (YCL027W), Fus1p: cellular response to pheromone
- YDR365W-B, gag-pol fusion protein
- MFA1 (YDR461W), mating pheromone a: Northern assay
- STE2 (YFL026W), alpha-factor pheromone receptor STE2: Northern assay
- MF(ALPHA)2 (YGL089C), Mf(Alpha)2p: Northern assay
- FLO11 (YIR019C), Flo11p
- PGU1 (YJR153W), endo-polygalacturonase
- STE3 (YKL178C), Ste3p: Northern assay
- MFA2 (YNL145W), mating pheromone a: Northern assay
- PRM1 (YNL279W), pheromone-regulated protein PRM1
- MF(ALPHA)1 (YPL187W), Mf(Alpha)1p: Northern assay
